Text mining of the figure suggests these Homo sapiens genes: NMUR1, GRK4, GRK3, GRK1, GRK5, GRK6, GRK2, GRK7

Caption: Collateral efficacy in GPCR signaling. In the traditional paradigm of linear efficacy, a given agonist or antagonist for a GPCR initiates or inhibits a signaling pathway before the process is terminated by regulatory proteins such as GRKs and β-arrestins. In collateral or pluridimensional efficacy, a given ligand may be an antagonist for one pathway whereas simultaneously permitting activation of other pathways through G protein-dependent and -independent signaling. Therefore, multiple functions may be seen via a single receptor-ligand interaction and a subsequent unique receptor conformation change.
Paper: Functional Selectivity in Adrenergic and Angiotensin Signaling Systems. Chetan B. Patel, et al. Mol Pharmacol. 2010 Dec;78(6):983-992. PMC2993470, F1
Pathway figure: Collateral efficacy in GPCR signaling
